Relations of Homo sapiens DHFR in Comparative Toxicogenomics Database, through Pathway Commons
This database curates links between chemicals and genes. Its gene-to-gene pairs are inferred by rule, often only because both genes are linked to the same chemical, so the cited papers may not show a direct effect.

DHFR changes the state of ALB [PMID 17029005, 21310277]; CASP3 [PMID 21310277, 27113042, 28639913, 29250709]; CASP9 [PMID 21310277, 27113042]; FOLR1 [PMID 21310277, 21879757]; FOLR2 [PMID 21310277, 21879757]; IGF1R [PMID 16728583, 21310277]; IL10 [PMID 21310277, 26974319]; IL1B [PMID 21310277, 26974319, 29685624, 30116142]; MMP2 [PMID 21310277, 21349824]; MMP3 [PMID 21310277, 21349824]; MMP9 [PMID 21310277, 21349824]; PARP1 [PMID 16728583, 21310277]; PTK2 [PMID 21310277, 23219837, 25841994, 31447676]; RELA [PMID 21310277, 26056802]; SP1 [PMID 16728583, 21310277]; TNF [PMID 21310277, 26974319, 29685624, 30116142]; TP53 [PMID 21310277, 26056802].
DHFR controls expression of CTNNB1 [PMID 19727391].
DHFR controls production of folic acid [PMID 21310277].
DHFR has its expression controlled by ADAR; MIR125A; MIR25.
DHFR has its state changed by ABCC1 [PMID 27297967, 34953855]; ABCC11 [PMID 20718756, 34953855]; ABCC2 [PMID 15864128, 34953855]; ABCC4 [PMID 21483698, 34953855]; ABCG2 [PMID 17032904, 18829547, 19232821, 21971989, 34953855]; ARID5B [PMID 24712521, 34953855]; MTHFR [PMID 24241962, 34953855]; SLC19A1 [PMID 25078587, 34953855]; SLC22A6 [PMID 16098483, 27377006, 28890383, 34953855]; SLC22A7 [PMID 12065749, 15901346, 34953855]; SLC22A8 [PMID 16098483, 27377006, 28890383, 34953855, 35019195]; SLC46A1 [PMID 21879757, 34953855]; SLCO1A2 [PMID 16702441, 34953855]; SLCO1B1 [PMID 24712521, 34953855].
DHFR is affected by (+)-epicatechin-3-O-gallate; (-)-demecolcine [PMID 23649840]; (-)-epigallocatechin 3-gallate [PMID 22079256]; 14-Deoxy-11,12-didehydroandrographolide [PMID 22101062]; 17beta-estradiol [PMID 19167446]; 5-fluorouracil [PMID 15109396, 16557594, 21814787]; 5-formyltetrahydrofolic acid [PMID 16712799, 21310277]; Arsenic [PMID 25304211]; Copper [PMID 20971185]; Dasatinib [PMID 20579391]; Delta(9)-tetrahydrocannabinol [PMID 18454173]; Enterolactone [PMID 19167446]; Mecamylamine [PMID 12588870]; N(alpha)-methyl-L-tryptophan [PMID 31054353]; N-Nitrosopyrrolidine [PMID 32234424]; N-methyl-4-phenylpyridinium [PMID 24810058]; NADP [PMID 22954684]; Nicotine [PMID 12588870]; Resveratrol [PMID 19167446]; Vincristine [PMID 23649840]; acrylamide [PMID 32763439]; aflatoxin B1 [PMID 27153756]; aflatoxin M1 [PMID 30928695]; all-trans-retinoic acid [PMID 18230668, 32553615, 33167477]; antineoplastic agent [PMID 20652976].
DHFR is affected by aristolochic acid A [PMID 33212167]; benzo[a]pyrene [PMID 18495319, 20064835, 26238291]; benzo[a]pyrene diol epoxide I [PMID 19150397, 20018196]; benzo[e]pyrene [PMID 30157460]; bisphenol A [PMID 29275510, 30816183, 30903817, 31601247, 32528016, 33243503 and 2 more]; carbamazepine [PMID 24752500]; cefazolin [PMID 25418905]; cefepime [PMID 25418905]; ceftazidime pentahydrate [PMID 25418905]; ceftizoxime [PMID 25418905]; ceftriaxone [PMID 25418905]; cisplatin [PMID 21858171, 27594783]; cobalt dichloride [PMID 19376846]; copper(II) sulfate [PMID 19549813]; coumestrol [PMID 19167446]; cytarabine [PMID 19194470]; diallyl trisulfide [PMID 34995734]; dibenzo[a,l]pyrene [PMID 18495319]; diclofenac [PMID 24752500]; doxorubicin [PMID 29803840]; emodin [PMID 16045814]; ethanol [PMID 28986285, 32979392]; ferulic acid [PMID 25418905]; folic acid [PMID 17311948, 22975265, 24657277, 28724658, 31076457]; formaldehyde [PMID 23649840].
DHFR is affected by fulvestrant [PMID 31601247]; isoflavones [PMID 17374662]; isotretinoin [PMID 20436886]; ivermectin [PMID 32959892]; lamivudine [PMID 15784690]; levofloxacin [PMID 25418905]; methapyrilene [PMID 30157460]; methotrexate [PMID 19570950, 22484375, 23799623, 23838799, 23897011, 24657277 and 3 more]; methylmercury chloride [PMID 28001369]; methylparaben [PMID 31745603]; naringin [PMID 25418905]; nickel atom [PMID 25583101]; niclosamide [PMID 36318118]; paracetamol [PMID 22230336, 33387578]; perfluorooctanoic acid [PMID 19162173, 23978341, 36326898]; piroxicam [PMID 21858171]; potassium chromate [PMID 22079256]; potassium dichromate [PMID 18332044]; propanal [PMID 26079696]; pyrimethamine [PMID 34953855]; silicon dioxide [PMID 25895662]; sodium arsenite [PMID 12802802, 19072884, 29361514, 30528433, 34032870]; sunitinib [PMID 31533062]; syringic acid [PMID 25418905]; tamoxifen [PMID 15590111].
DHFR is affected by tubocurarine [PMID 12588870]; urethane [PMID 28818685]; valproic acid [PMID 29154799]; vorinostat [PMID 20072153]; zidovudine [PMID 15784690].
DHFR is in a complex with MIR125A; MIR25.